A biosynthetic gene cluster
Organism: uncultured bacterium BAC AB649/1850 (NCBI taxon 1037453)
Biosynthetic class: PKS, Type II
Locus: HM193369.1. Evidence linking the locus to the compound: Heterologous expression
Annotation: completeness complete, quality questionable.

Genes, in cluster order
- AEE65458.1 (318 aa, - strand): beta-lactamase domain protein
- AEE65459.1 (294 aa, - strand): bata-lactamase
- AEE65460.1 (318 aa, + strand): transcriptional regulater. role: regulation
- AEE65461.1 (557 aa, - strand): carboxyl transferase. role: tailoring
- AEE65462.1 (482 aa, - strand): oxygenase. role: tailoring
- AEE65463.1 (501 aa, - strand): Oxygenase reductase-like protein. role: tailoring
- AEE65464.1 (316 aa, - strand): aromatase. role: scaffold biosynthesis; domain order Polyketide_cyc2 - Polyketide_cyc2
- AEE65465.1 (260 aa, - strand): ketoreductase. role: tailoring; domain order PKS_KR
- AEE65466.1 (91 aa, - strand): acyl carrier protein. role: scaffold biosynthesis; domain order ACP
- AEE65467.1 (420 aa, - strand): chain length determinant. role: scaffold biosynthesis; domain order PKS_KS(Iterative-KS)
- AEE65468.1 (423 aa, - strand): ketoacyl synthase. role: scaffold biosynthesis; domain order PKS_KS(Iterative-KS)
- AEE65469.1 (109 aa, - strand): putative polyketide cyclase. role: scaffold biosynthesis
- AEE65470.1 (578 aa, - strand): carboxylase, alpha subunit. role: tailoring; domains ATP-grasp
- AEE65471.1 (228 aa, - strand): two component regulater. role: regulation
- AEE65472.1 (133 aa, + strand): oxidase-related FMN-binding protein
- AEE65473.1 (496 aa, + strand): oxygenase-like protein. role: tailoring
- AEE65474.1 (237 aa, + strand): oxidase-like protein. role: tailoring
- AEE65475.1 (179 aa, + strand): hypothetical protein
- AEE65476.1 (364 aa, + strand): hypothetical protein
- AEE65477.1 (253 aa, - strand): NAD-dependent epimerase/dehydratase. role: tailoring
- AEE65478.1 (491 aa, - strand): putative oxygenase. role: tailoring
- AEE65479.1 (407 aa, - strand): oxidoreductase. role: tailoring
- AEE65480.1 (335 aa, - strand): putative O-methyltransferase. role: tailoring
- AEE65481.1 (259 aa, + strand): hypothetical protein. predicted role: biosynthetic, additional; domains Abhydrolase_6
- AEE65522.1 (323 aa, - strand): alcohol dehydrogenase. role: tailoring; domain order PKS_ER
- AEE65482.1 (344 aa, - strand): 3-oxoacyl-(acyl carrier protein) synthase III. role: scaffold biosynthesis; domains fabH
- AEE65483.1 (241 aa, - strand): short-chain dehydrogenase/reductase SDR. role: tailoring; domain order PKS_KR
- AEE65484.1 (495 aa, - strand): monooxygenase. role: tailoring
- AEE65485.1 (330 aa, - strand): streptomycin biosynthesis operon regulator. role: regulation
- AEE65486.1 (400 aa, + strand): Nitric-oxide synthase
- AEE65487.1 (279 aa, + strand): amidohydrolase-like protein. role: tailoring
- AEE65488.1 (133 aa, - strand): GCN5-related N-acetyltransferase. role: tailoring
- AEE65489.1 (424 aa, - strand): adenylosuccinate lyase. role: tailoring
- AEE65490.1 (498 aa, + strand): amidase. role: tailoring
- AEE65491.1 (501 aa, + strand): glutamine synthetase. role: precursor biosynthesis
- AEE65492.1 (119 aa, + strand): putative ferredoxin
- AEE65493.1 (628 aa, + strand): hypothetical protein
- AEE65494.1 (229 aa, - strand): response regulator. role: regulation
- AEE65495.1 (87 aa, + strand): Hypothetical protein
- AEE65496.1 (740 aa, - strand): PAS/PAC sensor signal transduction histidine kinase. role: regulation
- AEE65497.1 (146 aa, + strand): ShdA. role: transport
- AEE65498.1 (302 aa, + strand): antitoxin component
- AEE65499.1 (63 aa, + strand): putative regulatory protein. role: regulation
- AEE65500.1 (66 aa, + strand): putative regulatory protein. role: regulation
- AEE65501.1 (180 aa, + strand): conserved hypothetical protein
- AEE65502.1 (372 aa, - strand): geranylgeranyl reductase. role: tailoring
- AEE65503.1 (181 aa, + strand): galactoside O-acetyltransferase. role: tailoring; domains Mac
- AEE65504.1 (188 aa, + strand): transcriptional regulator, TetR family. role: regulation
- AEE65505.1 (402 aa, + strand): putative DeoR-type transcriptional regulator. role: regulation
- AEE65506.1 (148 aa, - strand): hypothetical protein
- AEE65507.1 (107 aa, + strand): AGR369Wp
- AEE65508.1 (146 aa, + strand): hypothetical protein
- AEE65509.1 (179 aa, + strand): intracellular protease
- AEE65510.1 (428 aa, - strand): integral membrane protein. predicted role: transport
- AEE65511.1 (139 aa, - strand): NUDIX hydrolase
- AEE65512.1 (312 aa, - strand): Ku protein
- AEE65513.1 (315 aa, + strand): DNA polymerase LigD ligase region
- AEE65514.1 (302 aa, + strand): DNA polymerase LigD, polymerase domain protein
- AEE65515.1 (262 aa, + strand): hypothetical protein
- AEE65516.1 (113 aa, + strand): transcriptional regulator, PadR-like family. role: regulation
- AEE65517.1 (141 aa, + strand): hypothetical protein
- AEE65518.1 (553 aa, - strand): helicase domain protein
- AEE65519.1 (799 aa, - strand): hypothetical protein
- AEE65520.1 (77 aa, + strand): hypothetical protein
- AEE65521.1 (218 aa, + strand): hypothetical protein. predicted role: biosynthetic, additional

References: PMID 20690632

This cluster makes rabelomycin, dehydrorabelomycin, fluostatin F, fluostatin G and 1 more (MIBiG BGC0000223).

Compounds
- rabelomycin: C19H14O6, 338.0790 Da; SMILES C[C@@]1(O)CC(=O)C2=C3C(=O)C4=C(C(O)=CC=C4)C(=O)C3=C(O)C=C2C1; bioactivity: antibacterial; database ids npatlas:NPA019619, pubchem:443810
- dehydrorabelomycin: C19H12O5, 320.0685 Da; SMILES CC1=CC(=C2C(=C1)C=C(C3=C2C(=O)C4=C(C3=O)C(=CC=C4)O)O)O; bioactivity: antibacterial; database ids pubchem:443801
- fluostatin F: C19H14O6, 338.0790 Da; SMILES [H][C@@]12O[C@]1(C)C(=O)C1=CC(O)=C3C4=C(C=CC=C4O)C(=O)C3=C1[C@H]2OC; bioactivity: antibacterial; database ids npatlas:NPA05841, pubchem:71460594
- fluostatin G: C24H22O7, 422.1366 Da; SMILES C[C@@]12[C@H]([C@H](OC(C(CCC)C)=O)C3=C4C(C5=C(C=CC=C5O)C4=O)=C(O)C=C3C2=O)O1; bioactivity: antibacterial
- fluostatin H: C24H22O7, 422.1366 Da; SMILES C[C@@]12[C@H]([C@H](OC(C(CCC)C)=O)C3=C4C(C5=C(C=CC=C5O)C4=O)=C(O)C=C3C2=O)O1; bioactivity: antibacterial